Organism: Homo sapiens

Receptors in cell-cell communication lists:
1. ITGB1 (Integrin beta-1): listed by Kirouac 2010

Ligand: vascular cell adhesion molecule 1 (VCAM1)